MNXR178838: TRANS-RXNAVI-26524.ce.brachyexp.CHITOBIOSE_CHITOBIOSE

Reaction: PMF [side 1] + N,N'-diacetylchitobiose [side 1] = PMF [side 2] + N,N'-diacetylchitobiose [side 2]
Mass and charge balanced. Transport between compartments.

The same reaction in each source database:
- ModelSEED rxn29551 (TRANS-RXNAVI-26524.ce.brachyexp.CHITOBIOSE_CHITOBIOSE): H+ [outside] + Chitobiose [outside] = H+ [inside] + Chitobiose [inside]
